Mitochondrial dynamics and mitophagy in GBM cells
The Role and Applied Value of Mitochondria in Glioma‐Related Research. Liwen Chen, et al. CNS Neurosci Ther. 2024 Dec;30(12). PMC11621238, F4

Mitochondrial dynamics and mitophagy in GBM cells. Mitochondrial fusion‐associated proteins Mfn1, Mfn2, and OPA1‐L isoform (OPA1‐L) were expressed at reduced levels, and a reduction in CPT1 protein induced low expression of OPA1‐L, which reduced mitochondrial fusion and thus promoted cell invasion. KLF4 protein affects mitochondrial fusion and thus the cell cycle. The overexpression of DISC1, TRAP1, Rab32 protein, and HIF‐1 induces a hypoxic environment that promotes DRP1 protein‐mediated mitochondrial fission, which facilitates cell proliferation and invasion. overexpression of DPR1 and OPA1‐S isoform promotes angiogenesis. FAM72A regulates mitochondrial fusion through the Pink1/Parkin signaling pathway. Pink1/Parkin signaling pathway to regulate mitophagy, thereby promoting glioma progression. Targeting of DNM1L at the BCL2L13 Ser616 locus resulted in altered high mitochondrial autophagic fluxes, which significantly promoted GBM cell proliferation and invasion. FOXO3a generates drug resistance by promoting BNIP3‐mediated mitophagy

Text mining of the figure suggests these Homo sapiens genes: TRAP1, RAB32, DISC1, MFN1, MFN2, BNIP3, KLF4, PINK1, BCL2L13, RUMY1
